A drug

Properties:
- Formula: C15H12FO2. 2H2O. Na
- Exact mass: 302.0930
- Mol weight: 302.27

Efficacy:
- Analgesic, Anti-inflammatory, COX inhibitor

Targets:
- PTGS1 (COX1)
- PTGS2 (COX2)

Pathways of the targets:
- Arachidonic acid metabolism (hsa00590)
- Serotonergic synapse (hsa04726)

Metabolism:
- Enzyme: CYP2C9

Class:
- Anti-inflammatory
- DG01504  Nonsteroidal anti-inflammatory drug (NSAID)
- DG01908  Anti-inflammatory drug, propionic acid derivative
- Metabolizing enzyme substrate
- DG01642  CYP2C9 substrate

The drug described above: Flurbiprofen sodium (USP)
KEGG drug D02290
Also called: Ocufen (TN)

Classification:
- Anatomical Therapeutic Chemical (ATC) classification > M MUSCULO-SKELETAL SYSTEM > M01 ANTIINFLAMMATORY AND ANTIRHEUMATIC PRODUCTS > M01A ANTIINFLAMMATORY AND ANTIRHEUMATIC PRODUCTS, NON-STEROIDS > M01AE Propionic acid derivatives > M01AE09 Flurbiprofen
- Anatomical Therapeutic Chemical (ATC) classification > M MUSCULO-SKELETAL SYSTEM > M02 TOPICAL PRODUCTS FOR JOINT AND MUSCULAR PAIN > M02A TOPICAL PRODUCTS FOR JOINT AND MUSCULAR PAIN > M02AA Antiinflammatory preparations, non-steroids for topical use > M02AA19 Flurbiprofen
- Anatomical Therapeutic Chemical (ATC) classification > R RESPIRATORY SYSTEM > R02 THROAT PREPARATIONS > R02A THROAT PREPARATIONS > R02AX Other throat preparations > R02AX01 Flurbiprofen
- Anatomical Therapeutic Chemical (ATC) classification > S SENSORY ORGANS > S01 OPHTHALMOLOGICALS > S01B ANTIINFLAMMATORY AGENTS > S01BC Antiinflammatory agents, non-steroids > S01BC04 Flurbiprofen
- USP drug classification > Analgesics > Nonsteroidal Anti-inflammatory Drugs > Flurbiprofen
- USP drug classification > Ophthalmic Agents > Ophthalmic Anti-inflammatories > Nonsteroidal Anti-Inflammatory Drugs, Ophthalmic > Flurbiprofen
- Drug groups > Anti-inflammatory > DG01504  Nonsteroidal anti-inflammatory drug (NSAID) > DG01908  Anti-inflammatory drug, propionic acid derivative > DG00755  Flurbiprofen
- Drug groups > Metabolizing enzyme substrate > DG01642  CYP2C9 substrate > DG00755  Flurbiprofen
- Drug classes > Anti-inflammatory > DG01504  Nonsteroidal anti-inflammatory drug (NSAID)
- Target-based classification of drugs > Enzymes > Oxidoreductases (EC1) > Prostaglandin synthase > PTGS1 (COX1)
- Target-based classification of drugs > Enzymes > Oxidoreductases (EC1) > Prostaglandin synthase > PTGS2 (COX2)
- Drug metabolizing enzymes and transporters [br08309.html] > Drug metabolizing enzymes
- Pharmacogenomic biomarkers [br08341.html] > Polymorphisms and mutations affecting drug response

Comment:
- Propionic acid derivative
- Inhibition of intraoperative miosis
- ATC code: M01AE09 M02AA19 R02AX01 S01BC04
- Chemical structure group: DG00755
- Product (DG00755): D00330<JP/US> D01475<JP> D02290<US>

Cross-references:
- CAS: 56767-76-1
- PubChem: 7849349
- LigandBox: D02290
- J-GLOBAL: J267.106I
